Isopentenyl diphosphate biosynthesis via DXP pathway in Dehalococcoides mccartyi (strain CBDB1)

Class: Isoprenoid biosynthesis

Sub-pathway: isopentenyl diphosphate from 1-deoxy-D-xylulose 5-phosphate
Step 2 of 6: 2-C-methyl-D-erythritol 4-phosphate cytidylyltransferase, gene ispD (cbdbA74), UniProt Q3ZWE1, EC 2.7.7.60
  2-C-methyl-D-erythritol 4-phosphate + CTP + H(+) = 4-CDP-2-C-methyl-D-erythritol + diphosphate [RHEA:13429]
  Function: Catalyzes the formation of 4-diphosphocytidyl-2-C-methyl-D-erythritol from CTP and 2-C-methyl-D-erythritol 4-phosphate (MEP).
  Evidence for the pathway: by sequence model
Step 3 of 6: 4-diphosphocytidyl-2-C-methyl-D-erythritol kinase, gene ispE (cbdbA356), UniProt Q3ZZE5, EC 2.7.1.148
  4-CDP-2-C-methyl-D-erythritol + ATP = 4-CDP-2-C-methyl-D-erythritol 2-phosphate + ADP + H(+) [RHEA:18437]
  Function: Catalyzes the phosphorylation of the position 2 hydroxy group of 4-diphosphocytidyl-2C-methyl-D-erythritol.
  Evidence for the pathway: by sequence model
Step 4 of 6: 2-C-methyl-D-erythritol 2,4-cyclodiphosphate synthase, gene ispF (cbdbA75), UniProt Q3ZWG5, EC 4.6.1.12
  4-CDP-2-C-methyl-D-erythritol 2-phosphate = 2-C-methyl-D-erythritol 2,4-cyclic diphosphate + CMP [RHEA:23864]
  Cofactors: a divalent metal cation
  Function: Involved in the biosynthesis of isopentenyl diphosphate (IPP) and dimethylallyl diphosphate (DMAPP), two major building blocks of isoprenoid compounds. Catalyzes the conversion of 4-diphosphocytidyl-2-C-methyl-D-erythritol 2-phosphate (CDP-ME2P) to 2-C-methyl-D-erythritol 2,4-cyclodiphosphate (ME-CPP) with a corresponding release of cytidine 5-monophosphate (CMP).
  Evidence for the pathway: by sequence model
Step 5 of 6: 4-hydroxy-3-methylbut-2-en-1-yl diphosphate synthase (flavodoxin), gene ispG (cbdbA311), UniProt Q3ZZC9, EC 1.17.7.3
  (2E)-4-hydroxy-3-methylbut-2-enyl diphosphate + oxidized [flavodoxin] + H2O + 2 H(+) = 2-C-methyl-D-erythritol 2,4-cyclic diphosphate + reduced [flavodoxin] [RHEA:43604]
  Cofactors: [4Fe-4S] cluster
  Function: Converts 2C-methyl-D-erythritol 2,4-cyclodiphosphate (ME-2,4cPP) into 1-hydroxy-2-methyl-2-(E)-butenyl 4-diphosphate.
  Evidence for the pathway: by sequence model
Step 6 of 6: 4-hydroxy-3-methylbut-2-enyl diphosphate reductase, gene ispH (cbdbA1294), UniProt Q3ZYL6, EC 1.17.7.4
  isopentenyl diphosphate + 2 oxidized [2Fe-2S]-[ferredoxin] + H2O = (2E)-4-hydroxy-3-methylbut-2-enyl diphosphate + 2 reduced [2Fe-2S]-[ferredoxin] + 2 H(+) [RHEA:24488]
  dimethylallyl diphosphate + 2 oxidized [2Fe-2S]-[ferredoxin] + H2O = (2E)-4-hydroxy-3-methylbut-2-enyl diphosphate + 2 reduced [2Fe-2S]-[ferredoxin] + 2 H(+) [RHEA:24825]
  Cofactors: [4Fe-4S] cluster
  Function: Catalyzes the conversion of 1-hydroxy-2-methyl-2-(E)-butenyl 4-diphosphate (HMBPP) into a mixture of isopentenyl diphosphate (IPP) and dimethylallyl diphosphate (DMAPP). Acts in the terminal step of the DOXP/MEP pathway for isoprenoid precursor biosynthesis.
  Evidence for the pathway: by sequence model
